Organism: Homo sapiens
Source: OmniPath curated transcription factor targets

Targets, with the resources that list them (2):
- HOXA10 (homeobox A10): ARACNe-GTEx, CollecTRI, DoRothEA, DoRothEA-A, ExTRI, HTRI, HTRIdb, JASPAR, SIGNOR, TRRUST; PMID 17688409
- PRL (prolactin): CollecTRI, DoRothEA, ExTRI, GEREDB, HTRI, HTRIdb, SIGNOR; PMID 18809929, 19727442

Transcription factor: HOXA11 (homeobox A11)
